Organism: Homo sapiens
Source: PhosphoSitePlus regulatory sites

Modified sites with a known effect (1):
- Y232 phosphorylation: TKLHSRAyQQALSRV | domain Perilipin | function: protein degradation; molecular association, regulation | process: autophagy, induced; cell growth, induced; apoptosis, inhibited | protein binding: HSC70 (induced) | PMID 34077757

Protein: PLIN2 (perilipin 2)
Protein type: Endoplasmic reticulum
UniProt: Q99541
